A drug

[Properties]
- Component: Sodium hyaluronate crosslinked polymer, Sodium hyaluronate crosslinked polymer crosslinked with vinylsulfone

[Efficacy]
- Joint function improving agent, Pain relief

The drug described above: Sodium hyaluronate crosslinked polymer (JAN)
KEGG drug D10573
Also called: Synvisc (TN)

[Classification]
- Therapeutic category of drugs in Japan > 3  Agents affecting metabolism > 39  Other agents affecting metabolism > 399  Miscellaneous > 3999  Others
- New drug approvals in Japan [br08318.html] > Drugs with new active ingredients

[Comment]
- Therapeutic category: 3999
- Product: D10573<JP>

[Cross-references]
- PubChem: 254741535
